Relations of Homo sapiens STX19 in PANTHER, through Pathway Commons
Pathway Commons derived these pairs by rule from the database's reactions. Any PMIDs belong to those reactions, and may not test the pair.

STX19 catalyses a step that precedes the step catalysed by ACHE; BCHE.